Organism: Homo sapiens
Source: CORUM
Cell line: GT1-7 cells
Purification: bioluminescence resonance energy transfer
Reference: PMID 33539880

Subunits (2):
- KISS1R (KISS1 receptor): KiSS-1 receptor
- NPFFR1 (neuropeptide FF receptor 1): Neuropeptide FF receptor 1

Complex: KISS1R-NPFFR1 complex
Functions: G protein-coupled receptor signaling pathway; neuropeptide signaling pathway
